MNXR199580: reaction in the MetaNetX namespace

Reaction: diphosphate + an L-valyl-[valyl-carrier protein] + AMP = a holo-[valyl-carrier protein] + L-valine + ATP
Mass and charge balanced.
EC numbers: 6.2.1

The same reaction in each source database:
- MetaCyc RXN-22843: a holo-[valyl-carrier protein] + L-valine + ATP => an L-valyl-[valyl-carrier protein] + AMP + diphosphate
